# Cyclic nucleotide-gated cation channel alpha-3 (gene CNGA3, UniProt Q29441, BMDBP02680)

Organism: Bos taurus
Type: enzyme
General function: Signal transduction mechanisms
Specific function: Visual signal transduction is mediated by a G-protein coupled cascade using cGMP as second messenger. This protein can be activated by cyclic GMP which leads to an opening of the cation channel and thereby causing a depolarization of cone photoreceptors. Essential for the generation of light-evoked electrical responses in the red-, green- and blue sensitive cones Induced a flickering channel gating, weakened the outward rectification in the presence of extracellular calcium, increased sensitivity for L-cis diltiazem and enhanced the cAMP efficacy of the channel when coexpressed with CNGB3 (By similarity). Could be responsible for cGMP-induced calcium entry in cells other than sensory cells. Might be involved in chemotaxis of sperm.

## Pathways
Muscle/Heart Contraction (SMP0119378)

## Associated metabolites
Cyclic GMP